lalistat 2
Homo sapiens, Comparative Toxicogenomics Database, MeSH C576036

Lalistat 2 results in decreased activity of protein:
- LIPA (PMID 22483793)

Effects on cell and tissue processes:
- lalistat 2 inhibits the reaction [4-(4-fluorophenyl)sulfonyl-5-methylthio-2-phenyloxazole analog inhibits the reaction [[Palmitic Acid co-treated with Oleic Acid] results in increased lipid droplet formation]], in HeLa Cells (PMID 29650965)
- lalistat 2 inhibits the reaction [4-(4-fluorophenyl)sulfonyl-5-methylthio-2-phenyloxazole inhibits the reaction [[Palmitic Acid co-treated with Oleic Acid] results in increased lipid droplet formation]], in HeLa Cells (PMID 29650965)
